PRTN3: innate immunity interactions
Curated in InnateDB. Organism: Homo sapiens.

PRTN3 cleaves IL33 (protein cleavage; IL33 as enzyme target, PRTN3 as enzyme). protease assay, PMID 22307629